2,4-dienoyl-CoA reductase (At3g12800, UniProt Q9LTV6)

Organism: Arabidopsis thaliana
EC: 1.3.1.34

Function:
2,4-dienoyl-CoA reductase is an enzyme in the peroxisome that is theorized to catalyze a reaction in fatty acid beta-oxidation II whereby a trans-2,trans-4-dienoyl-CoA is converted into a trans-3-enoyl-CoA.

Reactions catalysed:
trans-2,trans-4-dienoyl-CoA + NADPH => trans-3-enoyl-CoA + NADP